Antigens, Dermatophagoides
Homo sapiens, Comparative Toxicogenomics Database, MeSH D039741

Antigens, Dermatophagoides results in increased expression of mRNA:
- CSF2, IL3, IL5 (PMID 11167953)
- IL12B, IL1B, TNF (PMID 9856837)
- DNMT1, TET1 (PMID 30090644)
- IL33 (PMID 37545493)
- IL4 (PMID 21252390)

Antigens, Dermatophagoides results in increased secretion of protein:
- IFNG, IL1B, IL2, TNF (PMID 9344832)
- CSF2, IL3, IL5 (PMID 11167953)
- CXCL8, TGFA (PMID 12077271)

Antigens, Dermatophagoides results in decreased expression of mRNA:
- DNMT3A (PMID 30090644)
- PRKN (PMID 34097952)

Antigens, Dermatophagoides results in increased expression of protein:
- IL2RA (PMID 9344832)

Antigens, Dermatophagoides results in decreased expression of protein:
- IL33 (PMID 29792201)

Antigens, Dermatophagoides affects the expression of mRNA:
- TET1 (PMID 29692198)

Interactions in context:
- [Paraquat co-treated with Antigens, Dermatophagoides] results in increased expression of CCL15 mRNA (PMID 34097952)
- [Antigens, Dermatophagoides co-treated with ceric oxide] results in increased expression of CCL17 mRNA (PMID 29792201)
- [Antigens, Dermatophagoides co-treated with ceric oxide] results in decreased expression of CCL2 mRNA (PMID 29792201)
- [Paraquat co-treated with Antigens, Dermatophagoides] results in increased expression of CCL20 mRNA (PMID 34097952)
- [Antigens, Dermatophagoides co-treated with ceric oxide] results in increased expression of CCL26 mRNA (PMID 29792201)
- [Paraquat co-treated with Antigens, Dermatophagoides] results in decreased expression of CEACAM6 mRNA (PMID 34097952)
- [Antigens, Dermatophagoides co-treated with ceric oxide] results in increased expression of CLCA1 mRNA (PMID 29792201)
- Beclomethasone inhibits the reaction [Antigens, Dermatophagoides results in increased expression of CSF2 mRNA] (PMID 11167953)
- Beclomethasone inhibits the reaction [Antigens, Dermatophagoides results in increased secretion of CSF2 protein] (PMID 11167953)
- Salmeterol Xinafoate inhibits the reaction [Antigens, Dermatophagoides results in increased secretion of CSF2 protein] (PMID 9344832)
- [Antigens, Dermatophagoides co-treated with ceric oxide] results in increased expression of CXCL8 mRNA (PMID 29792201)
- [Paraquat co-treated with Antigens, Dermatophagoides] results in increased expression of CXCL8 mRNA (PMID 34097952)
- [Antigens, Dermatophagoides co-treated with ceric oxide] results in increased expression of CYP1A1 mRNA (PMID 29792201)
- [Paraquat co-treated with Antigens, Dermatophagoides] results in decreased expression of F13A1 mRNA (PMID 34097952)
- [Paraquat co-treated with Antigens, Dermatophagoides] results in increased expression of GADD45A mRNA (PMID 34097952)
- [Paraquat co-treated with Antigens, Dermatophagoides] results in increased expression of HMOX1 mRNA (PMID 34097952)
- [Paraquat co-treated with Antigens, Dermatophagoides] results in increased expression of IL1B mRNA (PMID 34097952)
- [Paraquat co-treated with Antigens, Dermatophagoides] results in increased expression of IL1RN mRNA (PMID 34097952)
- [Paraquat co-treated with Antigens, Dermatophagoides] results in increased expression of IL23A mRNA (PMID 34097952)
- Beclomethasone inhibits the reaction [Antigens, Dermatophagoides results in increased expression of IL3 mRNA] (PMID 11167953)
- Beclomethasone inhibits the reaction [Antigens, Dermatophagoides results in increased secretion of IL3 protein] (PMID 11167953)
- 2-methyl-2H-pyrazole-3-carboxylic acid (2-methyl-4-o-tolylazophenyl)amide inhibits the reaction [Diethylhexyl Phthalate promotes the reaction [Antigens, Dermatophagoides results in increased expression of IL33 mRNA]] (PMID 37545493)
- 2-methyl-2H-pyrazole-3-carboxylic acid (2-methyl-4-o-tolylazophenyl)amide inhibits the reaction [mono-(2-ethylhexyl)phthalate promotes the reaction [Antigens, Dermatophagoides results in increased expression of IL33 mRNA]] (PMID 37545493)
- Diethylhexyl Phthalate promotes the reaction [Antigens, Dermatophagoides results in increased expression of IL33 mRNA] (PMID 37545493)
- mono-(2-ethylhexyl)phthalate promotes the reaction [Antigens, Dermatophagoides results in increased expression of IL33 mRNA] (PMID 37545493)
- Beclomethasone inhibits the reaction [Antigens, Dermatophagoides results in increased expression of IL5 mRNA] (PMID 11167953)
- Beclomethasone inhibits the reaction [Antigens, Dermatophagoides results in increased secretion of IL5 protein] (PMID 11167953)
- Nanotubes, Carbon inhibits the reaction [Antigens, Dermatophagoides results in increased secretion of IL5 protein] (PMID 23266719)
- [Antigens, Dermatophagoides co-treated with ceric oxide] results in increased expression of IL6 mRNA (PMID 29792201)
- [Paraquat co-treated with Antigens, Dermatophagoides] results in decreased expression of MCM2 mRNA (PMID 34097952)
- [Antigens, Dermatophagoides co-treated with ceric oxide] results in increased expression of MUC1 mRNA (PMID 29792201)
- [Antigens, Dermatophagoides co-treated with ceric oxide] results in increased expression of MUC5AC mRNA (PMID 29792201)
- [Antigens, Dermatophagoides co-treated with ceric oxide] results in increased expression of NQO1 mRNA (PMID 29792201)
- Antigens, Dermatophagoides inhibits the reaction [Paraquat results in decreased expression of PRKN mRNA] (PMID 34097952)
- Paraquat inhibits the reaction [Antigens, Dermatophagoides results in decreased expression of PRKN mRNA] (PMID 34097952)
- [Paraquat co-treated with Antigens, Dermatophagoides] results in increased expression of RRAD mRNA (PMID 34097952)
- [Antigens, Dermatophagoides co-treated with ceric oxide] results in increased expression of SLC26A4 mRNA (PMID 29792201)
- [Paraquat co-treated with Antigens, Dermatophagoides] results in increased expression of SRXN1 mRNA (PMID 34097952)
- Dexamethasone inhibits the reaction [Antigens, Dermatophagoides results in increased secretion of TGFA protein] (PMID 12077271)
- [Paraquat co-treated with Antigens, Dermatophagoides] results in decreased expression of TLR7 mRNA (PMID 34097952)
- [Paraquat co-treated with Antigens, Dermatophagoides] results in decreased expression of TOP2A mRNA (PMID 34097952)
- [Paraquat co-treated with Antigens, Dermatophagoides] results in increased expression of TRAF1 mRNA (PMID 34097952)
- [Antigens, Dermatophagoides co-treated with ceric oxide] results in increased expression of TSLP mRNA (PMID 29792201)
- [Paraquat co-treated with Antigens, Dermatophagoides] results in increased expression of TSPAN3 mRNA (PMID 34097952)

Effects on cell and tissue processes:
- Antigens, Dermatophagoides results in increased cell population proliferation, in Blood, Leukocytes, Mononuclear (PMID 9344832)
- Salmeterol Xinafoate inhibits the reaction [Antigens, Dermatophagoides results in increased cell population proliferation], in Blood, Leukocytes, Mononuclear (PMID 9344832)
- Antigens, Dermatophagoides affects DNA methylation on cytosine, in Bronchi, Epithelial Cells, Cell Line (PMID 30090644)
- [Antigens, Dermatophagoides affects DNA methylation on cytosine] which affects the abundance of 5-hydroxymethylcytosine, in Bronchi, Epithelial Cells, Cell Line (PMID 30090644)
- [Antigens, Dermatophagoides affects DNA methylation on cytosine] which affects the abundance of 5-Methylcytosine, in Bronchi, Epithelial Cells, Cell Line (PMID 30090644)
- [Antigens, Dermatophagoides affects DNA methylation on cytosine] which affects the methylation of CNTF gene, in Bronchi, Epithelial Cells, Cell Line (PMID 30090644)
- [Antigens, Dermatophagoides affects DNA methylation on cytosine] which results in decreased methylation of CMTM1 gene, in Bronchi, Epithelial Cells, Cell Line (PMID 30090644)
- [Antigens, Dermatophagoides affects DNA methylation on cytosine] which results in decreased methylation of DNAH10 gene, in Bronchi, Epithelial Cells, Cell Line (PMID 30090644)
- Antigens, Dermatophagoides results in increased histamine secretion mediated by immunoglobulin, in Leukocytes (PMID 2446520, 7893266)
- epinastine inhibits the reaction [Antigens, Dermatophagoides results in increased histamine secretion mediated by immunoglobulin], in Leukocytes (PMID 7893266)
- Antigens, Dermatophagoides results in increased positive regulation of inflammatory response, in Macrophages (PMID 34097952)
- Paraquat promotes the reaction [Antigens, Dermatophagoides results in increased positive regulation of inflammatory response], in Macrophages (PMID 34097952)
